# glycoprotein hormones alpha chain
KEGG ortholog K08522
Symbol: CGA

[Pathways]
* cAMP signaling pathway (map04024)
* Neuroactive ligand-receptor interaction (map04080)
* Hormone signaling (map04081)
* map04900 (map04900)
* GnRH signaling pathway (map04912)
* Ovarian steroidogenesis (map04913)
* Prolactin signaling pathway (map04917)
* Thyroid hormone synthesis (map04918)
* Regulation of lipolysis in adipocytes (map04923)
* GnRH secretion (map04929)
* Autoimmune thyroid disease (map05320)

[Functional classification]
* KEGG Orthology (KO) > Brite Hierarchies > Protein families: signaling and cellular processes > Cytokines and neuropeptides
* Cytokines and neuropeptides > Neuropeptides > GPCR binding

[Genes in model organisms]
* Homo sapiens (human): CGA
* Mus musculus (house mouse): Cga
* Rattus norvegicus (rat): Cga
* Danio rerio (zebrafish): cga

[Cross-references]
* GO: 0016913

[References]
* Aussedat B et al. Total synthesis of the alpha-subunit of human glycoprotein hormones: toward fully synthetic homogeneous human follicle-stimulating hormone. J Am Chem Soc 134:3532-41 (2012) doi:10.1021/ja2111459
* Fiddes JC and Goodman HM. Isolation, cloning and sequence analysis of the cDNA for the alpha-subunit of human chorionic gonadotropin. Nature 281:351-6 (1979) PMID:481597
